Pathway figure: Signalling pathways related to PRL-3/EGFR/c-myc genes in cancer cells
Paper: Critical relevance of genomic gains of PRL-3/EGFR/c-myc pathway genes in liver metastasis of colorectal cancer. Toshimichi Tanaka, et al. Oncol Lett. 2019 Jan;17(1):1257-1266. PMC6312990, F4
Automatic matches of the figure's words to Homo sapiens gene names (unchecked): EGFR, PTEN, SRC, CSK

Caption: Signalling pathways related to PRL-3/EGFR/c-myc genes in cancer cells. EGFR, epidermal growth factor receptor; PTP1B, protein tyrosine phosphatase 1B; PTEN, phosphatase and tensin homolog; PRL-3, phosphatase of regenerating liver-3; PI3K, phospho-inositide 3 kinase; JAK, Janus kinase; Csk, C-terminal Src kinase; STAT, signal transducers and activators of transcription; MEK, mitogen-activated protein kinase kinase; ERK, extracellular signal-regulated kinase; EGFR, epidermal growth factor receptor.
